Pathway figure: Proteins and genes involved in chlorophyll synthesis pathway
Paper: Multi-Omics Research Accelerates the Clarification of the Formation Mechanism and the Influence of Leaf Color Variation in Tea (Camellia sinensis) Plants. Yan-Gen Fan, et al. Plants (Basel). 2024 Feb;13(3). PMC10857240, F1
Possible Homo sapiens genes, matched automatically to the figure's text: UROS, HMBS, FLT4, UROD, CPOX, MGP, PPOX, MT-TA, POR, CHIA

Caption: Proteins and genes involved in chlorophyll synthesis pathway. Next to the arrow, the word above represents the protein name, and the corresponding gene name is below. GluRS, glutamyl-tRNA synthetase; GluTR, glutamyl-tRNA reductase; GSA-AM, glutamate-1-semialdehyde 2,1-aminomutase; PBGS, porphobilinogen synthase; HMBS, hydroxymethylbilane synthase; UROS, uroporphyrinogen-III synthase; UROD, uroporphyrinogen decarboxylase; CPOX, coproporphyrinogen III oxidase; PPOX, protoporphyrinogen III oxidase; MgCh, magnesium chelatase; MgPMT, magnesium-protoporphyrin O-methyltransferase; MgPEC, magnesium-protoporphyrin IX monomethyl ester (oxidative) cyclase; DVR, divinyl chlorophyllide a 8-vinyl-reductase; POR, protochlorophyllide reductase; NOL, chlorophyll(ide) b reductase; CAO, chlorophyllide a oxygenase; ChlG, chlorophyll/bacteriochlorophyll a synthase; CLH, chlorophyllase; HCAR, hydroxymethyl chlorophyll a reductase; SGR, magnesium dechelatase; PAO/ACD1, pheophorbide a oxygenase; ACD2, red chlorophyll catabolite reductase; PPD, pheophorbidase
